Isopentenyl diphosphate biosynthesis via mevalonate pathway in Streptomyces sp. (strain CL190)

Class: Isoprenoid biosynthesis

Sub-pathway: isopentenyl diphosphate from (R)-mevalonate
Step 2 of 3: Phosphomevalonate kinase, UniProt Q9KWG3, EC 2.7.4.2
  (R)-5-phosphomevalonate + ATP = (R)-5-diphosphomevalonate + ADP [RHEA:16341] PMID:23378249
  Cofactors: Mg(2+)
  Function: Catalyzes the phosphorylation of (R)-mevalonate 5-phosphate (MVAP) to (R)-mevalonate 5-diphosphate (MVAPP). Functions in the mevalonate (MVA) pathway leading to isopentenyl diphosphate (IPP), a key precursor for the biosynthesis of isoprenoid compounds.
  Evidence for the pathway: experimental (PMID:10894721)
